EC 3.1.3.108, nocturnin (SABIO-RK enzyme)
Class: Hydrolases > Acting on ester bonds > Phosphoric monoester hydrolases

Reactions measured:
- H2O + NADP+ <-> Phosphate + NAD+
- H2O + NADPH <-> Phosphate + NADH